Inhibition, Prolyl hydroxylases leads to Increased, HIF-1 heterodimer
Key event relationship 799, AOP-Wiki
Upstream event: Inhibition, Prolyl hydroxylases
Downstream event: Increased, HIF-1 heterodimer

Part of:
- Prolyl hydroxylase inhibition leading to reproductive dysfunction via increased HIF1 heterodimer formation (AOP 122)